# STXBP2 (syntaxin binding protein 2)

Organism: Homo sapiens
Source: PhosphoSitePlus regulatory sites

Modified sites with a known effect (1):
- T572 phosphorylation: IGSSHILtPTRFLDD | domain Sec1 | function: molecular association, regulation; protein conformation | process: exocytosis, induced | protein binding: STX3 (disrupted); SNAP-25 (induced) | note: in vitro | PMID 17716669

UniProt: Q15833
